Demyelination, increased leads to Impaired axonal insulation
Key event relationship 3664, AOP-Wiki
Upstream event: Demyelination, increased
Downstream event: Impaired axonal insulation

Part of:
- Decreased thyroid hormone levels in the brain regulated via transport, metabolism and TR activation leading to decreased cognition and motor function (AOP 610)